Relations of Homo sapiens PGM2L1 in HumanCyc, through Pathway Commons
These relations were computed from reaction records, so a cited paper may support only one of the underlying steps.

PGM2L1 catalyses a step that follows the step catalysed by GALT; GAPDH [PMID 183598, 2793178, 3170585, 7144574, 10714828, 17804405 and 3 more]; GAPDHS [PMID 183598, 2793178, 3170585, 7144574, 10714828, 17804405 and 4 more]; GDPGP1 [PMID 21507950]; PGK1 [PMID 18463139]; PGK2 [PMID 3453121]; PGM1 [PMID 2533352]; PGM2 [PMID 2533352]; PHKA1; PHKA2; PHKB; PHKG1; PHKG2; PYGB [PMID 3346228]; PYGL [PMID 9536091]; PYGM [PMID 3466902].
PGM2L1 catalyses a step that precedes the step catalysed by BPGM [PMID 21045285]; PGAM1 [PMID 2543188, 2846554, 4827367, 8447317, 15710582, 17804405 and 1 more]; PGAM2 [PMID 2543188, 2846554, 4827367, 8447317, 15710582, 17804405 and 1 more]; PGK1 [PMID 18463139]; PGK2 [PMID 3453121]; PHGDH [PMID 11751922, 17804405, 18927083, 19235232].
PGM2L1 controls consumption of 3-phosphonato-D-glyceroyl phosphate(4-) [PMID 17804405, 18927083]; alpha-D-glucose 1-phosphate(2-).
PGM2L1 controls production of 3-phosphonato-D-glycerate(3-) [PMID 17804405, 18927083]; alpha-D-glucose 1,6-bisphosphate(4-).